Organism: Bipolaris maydis C4
Core enzymes: HR-PKS

Genes, in cluster order
- LAM1 (ACP43390.1; 475 aa, -): acyl-CoA dehydrogenase LAM1
- PKS2 (ABB76806.1; 2144 aa, +): polyketide synthase PKS2

References: PMID 16529376, PMID 20192833, doi:10.1094/MPMI-19-0139

The cluster makes T-toxin (FunBGCs FBGC00313).